tRNA guanosine-2'-O-methyltransferase TRM3 (TRM3, YDL112W, UniProt Q07527); also called tRNA [Gm18] methyltransferase, tRNA methylase 3

Organism: Saccharomyces cerevisiae S288C
EC: 2.1.1.34
Location: Cytoplasm
General function: Involved in RNA binding
Specific function: Specifically methylates guanosine-18 in various tRNAs

Metabolites
S-Adenosylhomocysteine; S-Adenosylmethionine

Gene Ontology
Function: binding; nucleic acid binding; RNA binding; RNA methyltransferase activity; catalytic activity; transferase activity; transferase activity, transferring one-carbon groups; methyltransferase activity
Process: cellular macromolecule metabolic process; RNA metabolic process; RNA processing; metabolic process; macromolecule metabolic process

References
PMID 9169867, PMID 8923743, PMID 9917067, PMID 14562095, PMID 14562106